Drug: Brilanestrant (USAN/INN)
KEGG drug D11264

Properties
  Formula: C26H20ClFN2O2
  Exact mass: 446.1197
  Mol weight: 446.90

Efficacy
  Antineoplastic, Estrogen receptor degrader

Targets
  NR3A (ESR)

Pathways of the targets
  Estrogen signaling pathway (hsa04915)
  Pathways in cancer (hsa05200)

Classification
  Target-based classification of drugs > Nuclear receptors > Estrogen like receptors > Estrogen receptor > NR3A (ESR)

Comment
  Treatment of ER positive breast cancer

Cross-references
  CAS: 1365888-06-7
  PubChem: 384585242
  PDB-CCD: 7I0[PDBj]
